MIPC (cpd27455) in ModelSEED biochemistry

formula C32H61NO18PR, charge 0, mass 1115.0; SMILES *C(=O)C(O)[NH2+][C@@H](COP(=O)([O-])O[C@@H]1[C@H](O)[C@H](O)[C@@H](O)[C@H](O)[C@H]1O[C@@H]1O[C@H](CO)[C@@H](O)[C@H](O)[C@@H]1O)[C@H](O)[C@H](O)CCCCCCCCCCCCCC

Synonyms: a mannosylinositol phospho-(2'R)-2'-hydroxyphytoceramide; a mannosylinositol phospho-alpha-hydroxyphytoceramide; a mannosylinositol-P-alpha-hydroxyphytoceramide; mannosyl-inositol-phosphorylceramide

MetaCyc MIPC

Formed in:
- GDP-mannose + IPC <=> GDP + MIPC (rxn26749, EC 2.4.1.-)
Consumed in:
- H+ + Inositol-Phosphates + MIPC <=> H2O + M(IP)2C (rxn26750, EC 2.4.1.-)
- L-1-phosphatidyl-inositols + MIPC <=> 1,2-Diacyl-sn-glycerol + M(IP)2C (rxn47905)
- H2O + MIPC <=> H+ + Alpha-hydroxyphytoceramides + D-mannosyl-1D-myo-inositol (1)-monophosphate (rxn48475)